Curated chemical-gene interactions, Comparative Toxicogenomics Database
Organism: Protobothrops elegans

Effects on cell and tissue processes:
- the compound results in decreased phospholipase A2 activity (PMID 27571102)

Compound: varespladib (MeSH C117948)
